Pathway figure: Representation of Paracoccidioides spp
Paper: Updates in Paracoccidioides Biology and Genetic Advances in Fungus Manipulation. Alison Felipe Alencar Chaves, et al. J Fungi (Basel). 2021 Feb;7(2):116. PMC7915485, F4

Caption: Representation of Paracoccidioides spp. extracellular vesicles (EV). Several studies regarding proteomics, lipidomics, transcriptomics, and general EVs composition were performed in order to characterize Paracoccidioides spp. EVs composition and content. The secretory pathway can occur by conventional and unconventional release, however these mechanisms are not yet fully characterized in Paracoccidioides spp. The content and composition of EVs are distributed among (1) RNA (mRNAs, non-coding RNAs, small RNAs, and interference-RNAs); (2) carbohydrates (glucose, mannose, and galactose), including N-Acetylglucosamine (GlcNAc) and mannan residues in EVs surface; (3) lipids (brassicasterol, ergosterol and lanosterol); and (4) proteins and enzymes involved with a myriad of signaling pathways and host immune system modulation.
